Lysine Metabolism in Homo sapiens
Subsystem of RECON1, a genome-scale metabolic model of Homo sapiens. It holds 22 reactions and 31 genes.

1. 2-Oxoadipate:lipoamde 2-oxidoreductase(decarboxylating and acceptor-succinylating) (mitochondria) (2OXOADOXm), EC 1.2.1.52, 2.3.1.61, 1.8.1.4, 1.2.4.2
   2 Oxoadipate + Coenzyme A + Nicotinamide adenine dinucleotide → CO2 + Glutaryl-CoA mitochondria + Nicotinamide adenine dinucleotide - reduced  (mitochondria)
   Genes: ((PDHX and DLD) and DLST and OGDH) or (DLST and (PDHX and DLD) and OGDH)

2. AAPSAS (AADSACYCL), EC 1.4.1.18, 1.2.1.31
   H2O + H+ + 2,3,4,5-Tetrahydropyridine-2-carboxylate → L 2 Aminoadipate 6 semialdehyde  (cytosol)

3. L-aminoadipate-semialdehyde dehydrogenase (NADH) (AASAD3), EC 1.2.1.31
   L 2 Aminoadipate 6 semialdehyde + H2O + Nicotinamide adenine dinucleotide → L 2 Aminoadipate + 2 H+ + Nicotinamide adenine dinucleotide - reduced  (cytosol)

4. L-2-aminoadipate shuttle (cytosol/mitochondria) (2AMADPTm)
   L 2 Aminoadipate [cytosol] + 2-Oxoglutarate [mitochondria] ⇌ L 2 Aminoadipate [mitochondria] + 2-Oxoglutarate [cytosol]
   Genes: SLC25A21

5. 2 aminoadipate transaminase (AATA), EC 2.6.1.39
   L 2 Aminoadipate + 2-Oxoglutarate → 2 Oxoadipate + L-Glutamate  (cytosol)
   Genes: AADAT or AADAT

6. 4-Trimethylammoniobutanoate,2-oxoglutarate:oxygen oxidoreductase (3-hydroxylating) (BBHOX), EC 1.14.11.1
   4-Trimethylammoniobutanoate + 2-Oxoglutarate + O2 → CO2 + L-Carnitine + Succinate  (cytosol)
   Genes: BBOX1

7. Procollagen-lysine 1, 2-oxoglutarate 5-dioxygenase (PCLYSOX), EC 1.14.11.4
   2-Oxoglutarate + O2 + Procollagen L-lysine → CO2 + Procollagen 5-hydroxy-L-lysine + Succinate  (cytosol)
   Genes: PLOD2 or PLOD1 or PLOD2 or PLOD3

8. Trimethyllysine dioxygenase (TMLYSOX), EC 1.14.11.8
   2-Oxoglutarate + O2 + N6,N6,N6-Trimethyl-L-lysine → 3-Hydroxy-N6,N6,N6-trimethyl-L-lysine + CO2 + Succinate  (cytosol)
   Genes: TMLHE

9. Glycine hydroxymethyltransferase (GHMT3), EC 4.1.2.-
   3-Hydroxy-N6,N6,N6-trimethyl-L-lysine + H+ → 4-Trimethylammoniobutanal + Glycine  (cytosol)
   Genes: SHMT1 or SHMT1

10. 4-trimethylaminobutyraldehyde dehydrogenase (TMABADH), EC 1.2.1.47
   4-Trimethylammoniobutanal + H2O + Nicotinamide adenine dinucleotide → 4-Trimethylammoniobutanoate + 2 H+ + Nicotinamide adenine dinucleotide - reduced  (cytosol)
   Genes: ALDH9A1

11. Glycine hydroxymethyltransferase, mitochondrial (GHMT3m), EC 4.1.2.-
   3-Hydroxy-N6,N6,N6-trimethyl-L-lysine + H+ → 4-Trimethylammoniobutanal + Glycine  (mitochondria)
   Genes: SHMT2

12. Histone-lysine N-methyltransferase, nuclear (LYSMTF1n)
   S-Adenosyl-L-methionine + Peptidyl-L-lysine → Histone N6-methyl-L-lysine + S-Adenosyl-L-homocysteine  (nucleus)
   Genes: DOT1L or SETD7 or KMT5A or KMT2C or SETDB1 or EHMT2 or KMT2C or SUV39H2 or EHMT1 or SETDB2 or SUV39H1 or EHMT2

13. Histone-lysine N-methyltransferase, nuclear (LYSMTF2n)
   Histone N6-methyl-L-lysine + S-Adenosyl-L-methionine → Protein N6,N6-dimethyl-L-lysine + S-Adenosyl-L-homocysteine  (nucleus)
   Genes: SETDB2 or KMT2C or SUV39H2 or EHMT2 or SUV39H1 or EHMT2 or KMT5A or DOT1L or EHMT1 or KMT2C or SETDB1 or SETD7

14. Histone-lysine N-methyltransferase, nuclear (LYSMTF3n), EC 2.1.1.60
   Protein N6,N6-dimethyl-L-lysine + S-Adenosyl-L-methionine → Protein N6,N6,N6-trimethyl-L-lysine + S-Adenosyl-L-homocysteine  (nucleus)
   Genes: EHMT2 or EHMT2 or SUV39H1 or KMT2C or SETDB2 or SUV39H2 or SETDB1 or SETD7 or DOT1L or KMT5A or KMT2C or EHMT1

15. L-lysine oxidase, peroxisomal (LYSOXp), EC 1.4.3.14
   H2O + L-Lysine + O2 → 6-Amino-2-oxohexanoate + Hydrogen peroxide + Ammonium  (peroxisome/glyoxysome)

16. PPD2CSPp
   6-Amino-2-oxohexanoate → Delta1-Piperideine-2-carboxylate + H2O  (peroxisome/glyoxysome)

17. Delta1-piperideine-2-carboxylate reductase, perixosomal (1PPDCRp), EC 1.5.1.1, 1.5.1.21
   Delta1-Piperideine-2-carboxylate + H+ + Nicotinamide adenine dinucleotide - reduced → L-pipecolic acid; piperidine-2-carboxylic acid + Nicotinamide adenine dinucleotide  (peroxisome/glyoxysome)

18. L-pipecolate oxidase, peroxisomal (LPCOXp), EC 1.5.3.7
   L-pipecolic acid; piperidine-2-carboxylic acid + O2 → Hydrogen peroxide + H+ + 2,3,4,5-Tetrahydropyridine-2-carboxylate  (peroxisome/glyoxysome)
   Genes: PIPOX

19. Protein lysine peptidase (endoplasmic reticulum) (PLYSPSer)
   Protein N6,N6,N6-trimethyl-L-lysine + H2O → Peptide sans lysine + N6,N6,N6-Trimethyl-L-lysine  (endoplasmic reticulum)
   Genes: SPCS2 and SEC11A and SPCS3 and SPCS1 and SEC11C

20. Saccharopine dehydrogenase (NADP, L-lysine forming), mitochondrial (SACCD3m), EC 1.5.1.8
   2-Oxoglutarate + H+ + L-Lysine + Nicotinamide adenine dinucleotide phosphate - reduced → H2O + Nicotinamide adenine dinucleotide phosphate + L Saccharopine  (mitochondria)
   Genes: AASS

21. Saccharopine dehydrogenase (NAD, L-glutamate forming), mitochondrial (SACCD4m), EC 1.5.1.9, 1.5.1.10
   H2O + Nicotinamide adenine dinucleotide phosphate + L Saccharopine → L 2 Aminoadipate 6 semialdehyde + L-Glutamate + H+ + Nicotinamide adenine dinucleotide phosphate - reduced  (mitochondria)
   Genes: AASS

22. L-aminoadipate-semialdehyde dehydrogenase (NADH), mitochondrial (AASAD3m), EC 1.2.1.31
   L 2 Aminoadipate 6 semialdehyde + H2O + Nicotinamide adenine dinucleotide → L 2 Aminoadipate + 2 H+ + Nicotinamide adenine dinucleotide - reduced  (mitochondria)

Genes: SLC25A21, PDHX, DLD, DLST, OGDH, AADAT, BBOX1, SHMT2, SHMT1, PIPOX, DOT1L, SETD7, KMT5A, KMT2C, SETDB1, EHMT2, SUV39H2, EHMT1, SETDB2, SUV39H1, SPCS2, SEC11A, SPCS3, SPCS1, SEC11C, AASS, PLOD2, PLOD1, PLOD3, ALDH9A1, TMLHE